Pathway figure: Examination of Tetrahydrobiopterin Pathway Genes in Autism
Paper: Examination of Tetrahydrobiopterin Pathway Genes in Autism. N.C. Schnetz-Boutaud, et al. Genes Brain Behav. ;8(8):753-757. PMC2784255, F1
Text mining of the figure suggests these Homo sapiens genes: GCH1, GCHFR, PTS, SPR, TH, PAH, QDPR, PCBD1, CIT

Caption: Adapted from Richardson et al. ()Dotted lines refer to regulatory influences.5-HIAA = 5-hydroxyindoleacetic acid; QDPR = dihydropteridine reductase; GCHFR = GTP cyclohydrolase I feedback regulatory protein; GCH1 = GTP cyclohydrolase I; HVA = homovanillic acid; L -DOPA = L -3,4-hydroxyphenylalanine; NA = noradrenaline; NOS = nitric oxide synthase; PAH = phenylalanine hydroxylase; PCBD1 = pterin-4a-carbinolamine dehydratase; PTS = 6-pyruvoyl-tetrahydropterin synthase; SPR = sepiapterin reductase; TH = tyrosine-3-hydroxylase; TPH =tryptophan-5-hydroxylase.
